Rdx (MGI:MGI:97887)
Organism: Mus musculus
Type: Gene Ontology causal activity model

Annotated activities:
- Rdx acts causally upstream of or within apical protein localization [PMID 12068294]
- Rdx acts causally upstream of or within microvillus assembly [PMID 12068294]
- Rdx has protein binding; input Rabl2; occurs in testis [PMID 23055941]
- Rdx has protein binding; input Abcc2 [PMID 12068294]
- Rdx has protein binding; input Spn [PMID 12068294]
- Rdx has protein binding; input Icam2 [PMID 12068294]
Other statements:
- Rdx (located in apical part of cell (part of glomerular tuft)) [PMID 9890997]
- Rdx (located in apical part of cell (part of renal proximal tubule)) [PMID 9890997]
- Rdx (located in filopodium) [PMID 9563848]
- Rdx (located in lamellipodium) [PMID 9563848]
- Rdx (located in microvillus) [PMID 12068294]
- Rdx (located in ruffle) [PMID 9563848]
- Rdx (located in stereocilium (part of inner ear; part of auditory hair cell)) [PMID 17021174]
- Rdx (located in stereocilium (part of vestibular hair cell; part of inner ear)) [PMID 17021174]